Caption: The biosynthetic pathway of spinosyn A. KS: β-ketoacyl synthase. AT: acyltransferase, the loading and extension units including malonyl-CoA, methylmalonyl-CoA, and propionyl-CoA. DH: dehydratase. ER: enoyl reductase. KR: β-ketoreductase. ACP: Acyl carrier protein.
Paper: Increasing the heterologous production of spinosad in Streptomyces albus J1074 by regulating biosynthesis of its polyketide skeleton. Ziheng An, et al. Synth Syst Biotechnol. 2021 Dec;6(4):292-301. PMC8453208, F1
Pathway figure: Increasing the heterologous production of spinosad in Streptomyces albus J1074 by regulating biosynthesis of its polyketide skeleton
